Glycine, serine and threonine metabolism
KEGG reference pathway map00260
Class: Metabolism > Amino acid metabolism

Serine is derived from 3-phospho-D-glycerate, an intermediate of glycolysis, and glycine is derived from serine. Threonine is an essential amino acid, which animals cannot synthesize. In bacteria and plants, threonine is derived from aspartate.

Ectoine biosynthesis, aspartate => ectoine (module M00033)
1. L-Aspartate => 4-Phospho-L-aspartate. Reaction R00480: ATP + L-Aspartate <=> ADP + 4-Phospho-L-aspartate [EC 2.7.2.4]. Catalysed by aspartate kinase (lysC, K00928); bifunctional aspartokinase / homoserine dehydrogenase 1 (thrA, K12524); bifunctional aspartokinase / homoserine dehydrogenase 2 (metL, K12525); bifunctional diaminopimelate decarboxylase / aspartate kinase (lysAC, K12526). Genes: budding yeast HOM3; Arabidopsis AK3, AK-LYS1, CARAB-AK-LYS, AK-HSDH_I, AK-HSDH_II; E. coli lysC, thrA, metL.
2. 4-Phospho-L-aspartate => L-Aspartate 4-semialdehyde. Reaction R02291: L-Aspartate 4-semialdehyde + Orthophosphate + NADP+ <=> 4-Phospho-L-aspartate + NADPH + H+ [EC 1.2.1.11]. Catalysed by aspartate-semialdehyde dehydrogenase (asd, K00133). Genes: budding yeast HOM2; Arabidopsis AT1G14810; E. coli asd.
3. L-Aspartate 4-semialdehyde => L-2,4-Diaminobutanoate. Reaction R06977: L-Glutamate + L-Aspartate 4-semialdehyde <=> 2-Oxoglutarate + L-2,4-Diaminobutanoate [EC 2.6.1.76]. Catalysed by diaminobutyrate-2-oxoglutarate transaminase (ectB, dat, K00836); L-2,4-diaminobutyrate transaminase (doeD, K15785).
4. L-2,4-Diaminobutanoate => N(gamma)-Acetyldiaminobutyrate. Reaction R06978: L-2,4-Diaminobutanoate + Acetyl-CoA <=> N(gamma)-Acetyldiaminobutyrate + CoA [EC 2.3.1.178]. Catalysed by L-2,4-diaminobutyric acid acetyltransferase (ectA, K06718).
5. N(gamma)-Acetyldiaminobutyrate => Ectoine. Reaction R06979: N(gamma)-Acetyldiaminobutyrate <=> H2O + Ectoine [EC 4.2.1.108]. Catalysed by L-ectoine synthase (ectC, K06720).

Threonine biosynthesis, aspartate => homoserine => threonine (module M00018)
1. L-Aspartate => 4-Phospho-L-aspartate. Reaction R00480 (lysC, thrA, metL, lysAC), as in step 1 of module M00033.
2. 4-Phospho-L-aspartate => L-Aspartate 4-semialdehyde. Reaction R02291 (asd), as in step 2 of module M00033.
3. L-Aspartate 4-semialdehyde <=> L-Homoserine. Reaction R01773: L-Homoserine + NAD+ <=> L-Aspartate 4-semialdehyde + NADH + H+ [EC 1.1.1.3]. Catalysed by homoserine dehydrogenase (hom, K00003); bifunctional aspartokinase / homoserine dehydrogenase 1 (thrA, K12524); bifunctional aspartokinase / homoserine dehydrogenase 2 (metL, K12525). Genes: budding yeast HOM6; Arabidopsis AK-HSDH_I, AK-HSDH_II; E. coli thrA, metL. Alternatively: Reaction R01775: L-Homoserine + NADP+ <=> L-Aspartate 4-semialdehyde + NADPH + H+ [EC 1.1.1.3]. Catalysed by homoserine dehydrogenase (hom, K00003); bifunctional aspartokinase / homoserine dehydrogenase 1 (thrA, K12524); bifunctional aspartokinase / homoserine dehydrogenase 2 (metL, K12525). Genes: budding yeast HOM6; Arabidopsis AK-HSDH_I, AK-HSDH_II; E. coli thrA, metL.
4. L-Homoserine => O-Phospho-L-homoserine. Reaction R01771: ATP + L-Homoserine <=> ADP + O-Phospho-L-homoserine [EC 2.7.1.39]. Catalysed by homoserine kinase (thrB, K00872); phosphoserine / homoserine phosphotransferase (thrH, K02203); homoserine kinase type II (thrB2, K02204). Genes: budding yeast THR1; Arabidopsis HSK; E. coli thrB.
5. O-Phospho-L-homoserine => L-Threonine. Reaction R01466: O-Phospho-L-homoserine + H2O <=> L-Threonine + Orthophosphate [EC 4.2.3.1]. Catalysed by threonine synthase (thrC, K01733). Genes: budding yeast THR4; Arabidopsis AT1G72810, MTO2; E. coli thrC.

Betaine degradation, bacteria, betaine => pyruvate (module M00975)
1. Betaine => N,N-Dimethylglycine. Reaction R13016: Betaine + NADH + H+ + Oxygen <=> N,N-Dimethylglycine + NAD+ + Formaldehyde + H2O [EC 1.14.13.251]. Catalysed by glycine betaine monooxygenase A (gbcA, bmoA, K00479); glycine betaine monooxygenase B (gbcB, bmoB, K21832).
2. N,N-Dimethylglycine => Sarcosine. Reaction R01564: N,N-Dimethylglycine + Tetrahydrofolate + Oxygen <=> Sarcosine + 5,10-Methylenetetrahydrofolate + Hydrogen peroxide [EC 1.5.3.10]. Catalysed by dimethylglycine oxidase (dmg, K00309). Alternatively: Reaction R01565: N,N-Dimethylglycine + Tetrahydrofolate + Electron-transferring flavoprotein <=> Sarcosine + 5,10-Methylenetetrahydrofolate + Reduced electron-transferring flavoprotein [EC 1.5.8.4]. Catalysed by dimethylglycine dehydrogenase (DMGDH, K00315). Genes: human DMGDH. Alternatively: Reaction R13028: N,N-Dimethylglycine + 2 Oxidized ferredoxin + H2O <=> Sarcosine + Formaldehyde + 2 Reduced ferredoxin + 2 H+ [EC 1.5.7.3]. Catalysed by N,N-dimethylglycine/sarcosine dehydrogenase (dgcA, ddhC, K21833); N,N-dimethylglycine/sarcosine dehydrogenase ferredoxin subunit (dgcB, K21834); N,N-dimethylglycine/sarcosine catabolism electron transfer flavoprotein subunit alpha (etfA, K25960); N,N-dimethylglycine/sarcosine catabolism electron transfer flavoprotein subunit beta (etfB, K25961).
3. Sarcosine => Glycine. Reaction R00610: Sarcosine + H2O + Oxygen <=> Glycine + Formaldehyde + Hydrogen peroxide [EC 1.5.3.1]. Catalysed by sarcosine oxidase (K00301); sarcosine oxidase, subunit alpha (soxA, K00302); sarcosine oxidase, subunit beta (soxB, K00303); sarcosine oxidase, subunit delta (soxD, K00304); sarcosine oxidase, subunit gamma (soxG, K00305); sarcosine oxidase / L-pipecolate oxidase (PIPOX, K00306). Genes: human PIPOX; Arabidopsis AT2G24580. Alternatively: Reaction R12967: Sarcosine + Tetrahydrofolate + Oxygen <=> Glycine + 5,10-Methylenetetrahydrofolate + Hydrogen peroxide [EC 1.5.3.24]. Catalysed by sarcosine oxidase, subunit alpha (soxA, K00302); sarcosine oxidase, subunit beta (soxB, K00303); sarcosine oxidase, subunit delta (soxD, K00304); sarcosine oxidase, subunit gamma (soxG, K00305). Alternatively: Reaction R13029: Sarcosine + 2 Oxidized ferredoxin + H2O <=> Glycine + Formaldehyde + 2 Reduced ferredoxin + 2 H+ [EC 1.5.7.3]. Catalysed by N,N-dimethylglycine/sarcosine dehydrogenase (dgcA, ddhC, K21833); N,N-dimethylglycine/sarcosine dehydrogenase ferredoxin subunit (dgcB, K21834); N,N-dimethylglycine/sarcosine catabolism electron transfer flavoprotein subunit alpha (etfA, K25960); N,N-dimethylglycine/sarcosine catabolism electron transfer flavoprotein subunit beta (etfB, K25961).
4. Glycine <=> L-Serine. Reaction R00945: 5,10-Methylenetetrahydrofolate + Glycine + H2O <=> Tetrahydrofolate + L-Serine [EC 2.1.2.1]. Catalysed by glycine hydroxymethyltransferase (glyA, SHMT, K00600). Genes: human SHMT1, SHMT2; budding yeast SHM1, SHM2; Arabidopsis SHM6, SHM7, EDA36, SHM4, SHM3, SHM1, SHM2; E. coli glyA.
5. L-Serine => Pyruvate. Reaction R00220: L-Serine <=> Pyruvate + Ammonia [EC 4.3.1.17, 4.3.1.19]. Catalysed by L-serine dehydratase (sdaA, sdaB, K01752); threonine dehydratase (ilvA, tdcB, K01754); L-serine/L-threonine ammonia-lyase (SDS, SDH, K17989). Genes: human SDS, SDSL; budding yeast ILV1, CHA1; Arabidopsis OMR1; E. coli sdaA, sdaB, tdcG, tdcB, ilvA.

Ectoine degradation, ectoine => aspartate (module M00919)
1. Ectoine => N(alpha)-Acetyl-L-2,4-diaminobutyrate. Reaction R09800: Ectoine + H2O <=> N(alpha)-Acetyl-L-2,4-diaminobutyrate [EC 3.5.4.44]. Catalysed by ectoine hydrolase (doeA, K15783).
2. N(alpha)-Acetyl-L-2,4-diaminobutyrate => L-2,4-Diaminobutanoate. Reaction R09801: N(alpha)-Acetyl-L-2,4-diaminobutyrate + H2O <=> L-2,4-Diaminobutanoate + Acetate [EC 3.5.1.125]. Catalysed by N2-acetyl-L-2,4-diaminobutanoate deacetylase (doeB, K15784).
3. L-2,4-Diaminobutanoate => L-Aspartate 4-semialdehyde. Reaction R06977 (ectB, doeD), as in step 3 of module M00033.
4. L-Aspartate 4-semialdehyde => L-Aspartate. Reaction R09805: L-Aspartate 4-semialdehyde + NAD+ + H2O <=> L-Aspartate + NADH + H+ [EC 1.2.1.-]. Catalysed by aspartate-semialdehyde dehydrogenase (doeC, K15786).

Serine biosynthesis, glycerate-3P => serine (module M00020)
1. 3-Phospho-D-glycerate <=> 3-Phosphonooxypyruvate. Reaction R01513: 3-Phospho-D-glycerate + NAD+ <=> 3-Phosphonooxypyruvate + NADH + H+ [EC 1.1.1.95]. Catalysed by D-3-phosphoglycerate dehydrogenase / 2-oxoglutarate reductase (serA, PHGDH, K00058). Genes: human PHGDH; budding yeast SER3, SER33; Arabidopsis PGDH, AT3G19480, EDA9; E. coli serA.
2. 3-Phosphonooxypyruvate <=> O-Phospho-L-serine. Reaction R04173: O-Phospho-L-serine + 2-Oxoglutarate <=> 3-Phosphonooxypyruvate + L-Glutamate [EC 2.6.1.52]. Catalysed by phosphoserine aminotransferase (serC, PSAT1, K00831); phosphoserine transaminase (K28205). Genes: human PSAT1; budding yeast SER1; Arabidopsis AT2G17630, PSAT; E. coli serC.
3. O-Phospho-L-serine => L-Serine. Reaction R00582: O-Phospho-L-serine + H2O <=> L-Serine + Orthophosphate [EC 3.1.3.3]. Catalysed by phosphoserine phosphatase (serB, PSPH, K01079); phosphoserine / homoserine phosphotransferase (thrH, K02203); phosphoserine phosphatase (psp, K22305); phosphoserine phosphatase (ysaA, K25528). Genes: human PSPH; budding yeast SER2; Arabidopsis PSP; E. coli serB.

Betaine metabolism, animals, betaine => glycine (module M00974)
1. Betaine => N,N-Dimethylglycine. Reaction R02821: Betaine + L-Homocysteine <=> N,N-Dimethylglycine + L-Methionine [EC 2.1.1.5]. Catalysed by betaine-homocysteine S-methyltransferase (BHMT, K00544). Genes: human BHMT.
2. N,N-Dimethylglycine => Sarcosine. Reaction R01565 (DMGDH), as in step 2 of module M00975.
3. Sarcosine => Glycine. Reaction R00611: Sarcosine + Tetrahydrofolate + Electron-transferring flavoprotein <=> Glycine + 5,10-Methylenetetrahydrofolate + Reduced electron-transferring flavoprotein [EC 1.5.8.3]. Catalysed by sarcosine dehydrogenase (SARDH, K00314). Genes: human SARDH.

Cysteine biosynthesis, homocysteine + serine => cysteine (module M00338)
1. L-Serine + L-Homocysteine => L-Cystathionine. Reaction R01290: L-Serine + L-Homocysteine <=> L-Cystathionine + H2O [EC 4.2.1.22]. Catalysed by cystathionine beta-synthase (CBS, K01697); cysteine synthase / O-phosphoserine sulfhydrylase / cystathionine beta-synthase (cysO, K10150). Genes: human CBS; budding yeast CYS4.
2. L-Cystathionine <=> L-Cysteine. Reaction R01001: L-Cystathionine + H2O <=> L-Cysteine + Ammonia + 2-Oxobutanoate [EC 4.4.1.1]. Catalysed by cystathionine gamma-lyase (CTH, K01758); cystathionine gamma-lyase / homocysteine desulfhydrase (mccB, K17217). Genes: human CTH; budding yeast CYS3.

Betaine biosynthesis, choline => betaine (module M00555)
1. Choline => Betaine aldehyde. Reaction R01025: Choline + Acceptor <=> Betaine aldehyde + Reduced acceptor [EC 1.1.99.1]. Catalysed by choline dehydrogenase (betA, CHDH, K00108). Genes: human CHDH; E. coli betA. Alternatively: Reaction R08557: Choline + NAD+ <=> Betaine aldehyde + NADH + H+ [EC 1.1.1.1]. Catalysed by choline dehydrogenase (gbsB, K11440). Alternatively: Reaction R08558: Choline + NADP+ <=> Betaine aldehyde + NADPH + H+ [EC 1.1.1.1]. Catalysed by choline dehydrogenase (gbsB, K11440). Alternatively: Reaction R07409: Choline + Oxygen + 2 Reduced ferredoxin + 2 H+ <=> Betaine aldehyde + 2 H2O + 2 Oxidized ferredoxin [EC 1.14.15.7]. Catalysed by choline monooxygenase (CMO, K00499). Genes: Arabidopsis AT4G29890. Alternatively: Reaction R01022: Choline + Oxygen <=> Betaine aldehyde + Hydrogen peroxide [EC 1.1.3.17]. Catalysed by choline oxidase (codA, K17755).
2. Betaine aldehyde => Betaine. Reaction R02565: Betaine aldehyde + NAD+ + H2O <=> Betaine + NADH + 2 H+ [EC 1.2.1.8]. Catalysed by betaine-aldehyde dehydrogenase (betB, gbsA, K00130); aldehyde dehydrogenase family 7 member A1 (ALDH7A1, K14085). Genes: human ALDH7A1; Arabidopsis ALDH10A8, ALDH10A9, ALDH7B4; E. coli betB. Alternatively: Reaction R02566: Betaine aldehyde + NADP+ + H2O <=> Betaine + NADPH + 2 H+ [EC 1.2.1.8]. Catalysed by betaine-aldehyde dehydrogenase (betB, gbsA, K00130); aldehyde dehydrogenase family 7 member A1 (ALDH7A1, K14085). Genes: human ALDH7A1; Arabidopsis ALDH10A8, ALDH10A9, ALDH7B4; E. coli betB. Alternatively: Reaction R08211: Betaine aldehyde + Oxygen + H2O <=> Betaine + Hydrogen peroxide [EC 1.1.3.17]. Catalysed by choline oxidase (codA, K17755).

Glycine cleavage system (module M00621)
1. Reaction R03425: Glycine + Lipoylprotein <=> [Protein]-S8-aminomethyldihydrolipoyllysine + CO2 [EC 1.4.4.2]. Catalysed by glycine cleavage system P protein (glycine dehydrogenase) (GLDC, gcvP, K00281); glycine cleavage system P protein (glycine dehydrogenase) subunit 1 (gcvPA, K00282); glycine cleavage system P protein (glycine dehydrogenase) subunit 2 (gcvPB, K00283). Genes: human GLDC; budding yeast GCV2; Arabidopsis GLDP2, GLDP1; E. coli gcvP.
2. Reaction R04125: [Protein]-S8-aminomethyldihydrolipoyllysine + Tetrahydrofolate <=> Dihydrolipoylprotein + 5,10-Methylenetetrahydrofolate + Ammonia [EC 2.1.2.10]. Catalysed by glycine cleavage system T protein (aminomethyltransferase) (gcvT, AMT, K00605). Genes: human AMT; budding yeast GCV1; Arabidopsis AT1G11860; E. coli gcvT.
3. Dihydrolipoylprotein => Lipoylprotein. Reaction R03815: Dihydrolipoylprotein + NAD+ <=> Lipoylprotein + NADH + H+ [EC 1.8.1.4]. Catalysed by dihydrolipoyl dehydrogenase (DLD, lpd, K00382). Genes: human DLD; budding yeast LPD1; Arabidopsis mtLPD1, LPD1, mtLPD2, AT4G16155; E. coli lpd.
4. From the substrate of step 2: Glycine + Tetrahydrofolate => Ammonia + 5,10-Methylenetetrahydrofolate. Reaction R01221: Glycine + Tetrahydrofolate + NAD+ <=> 5,10-Methylenetetrahydrofolate + Ammonia + CO2 + NADH + H+ [EC 1.4.1.27]. Catalysed by glycine cleavage system P protein (glycine dehydrogenase) (GLDC, gcvP, K00281); glycine cleavage system P protein (glycine dehydrogenase) subunit 1 (gcvPA, K00282); glycine cleavage system P protein (glycine dehydrogenase) subunit 2 (gcvPB, K00283); dihydrolipoyl dehydrogenase (DLD, lpd, K00382); glycine cleavage system T protein (aminomethyltransferase) (gcvT, AMT, K00605); glycine cleavage system H protein (gcvH, GCSH, K02437). Genes: human GLDC, DLD, AMT, 124908081, GCSH; budding yeast GCV2, LPD1, GCV1, GCV3; Arabidopsis GLDP2, GLDP1, mtLPD1, LPD1, mtLPD2, AT4G16155, AT1G11860, AT1G32470, AT2G35120, GDCH; E. coli gcvP, lpd, gcvT, gcvH.

Further reactions
  L-2,4-Diaminobutanoate => 1,3-Diaminopropane. Reaction R07650: L-2,4-Diaminobutanoate <=> 1,3-Diaminopropane + CO2 [EC 4.1.1.86]. Catalysed by L-2,4-diaminobutyrate decarboxylase (ddc, K13745).
  Ectoine => 5-Hydroxyectoine. Reaction R08050: Ectoine + 2-Oxoglutarate + Oxygen <=> 5-Hydroxyectoine + Succinate + CO2 [EC 1.14.11.55]. Catalysed by ectoine hydroxylase (ectD, K10674).
  5-Hydroxyectoine <=> (2S,3S)-2-Acetamido-3-hydroxy-4-aminobutyrate. Reaction R13638: 5-Hydroxyectoine + H2O <=> (2S,3S)-2-Acetamido-3-hydroxy-4-aminobutyrate [EC 3.5.4.44]. Catalysed by ectoine hydrolase (doeA, K15783).
  (2S,3S)-2-Acetamido-3-hydroxy-4-aminobutyrate => 4-Amino-L-allothreonine. Reaction R13639: (2S,3S)-2-Acetamido-3-hydroxy-4-aminobutyrate + H2O <=> 4-Amino-L-allothreonine + Acetate [EC 3.5.1.125]. Catalysed by N2-acetyl-L-2,4-diaminobutanoate deacetylase (doeB, K15784).
  Reaction R13640: 4-Amino-L-allothreonine <=> L-2,4-Diaminobutanoate.
  L-Threonine <=> Glycine. Reaction R00751: L-Threonine <=> Glycine + Acetaldehyde [EC 4.1.2.48, 4.1.2.5]. Catalysed by threonine aldolase (ltaE, THA, K01620). Genes: budding yeast GLY1; Arabidopsis THA1, THA2; E. coli ltaE.
  Glycine => Glyoxylate. Reaction R00364: Glycine + H2O + 2 Ferricytochrome c <=> Glyoxylate + Ammonia + 2 Ferrocytochrome c + 2 H+ [EC 1.4.2.1]. Enzyme: glycine dehydrogenase (cytochrome).
  Glycine => Glyoxylate. Reaction R00366: Glycine + H2O + Oxygen <=> Glyoxylate + Ammonia + Hydrogen peroxide [EC 1.4.3.19, 1.4.3.3]. Catalysed by D-amino-acid oxidase (DAO, aao, K00273). Genes: human DAO.
  Glycine <=> Sarcosine. Reaction R00367: S-Adenosyl-L-methionine + Glycine <=> S-Adenosyl-L-homocysteine + Sarcosine [EC 2.1.1.156, 2.1.1.162, 2.1.1.20]. Catalysed by glycine N-methyltransferase (GNMT, K00552). Genes: human CNPY3-GNMT, GNMT.
  Sarcosine => Betaine. Reaction R10061: 2 S-Adenosyl-L-methionine + Sarcosine <=> 2 S-Adenosyl-L-homocysteine + Betaine [EC 2.1.1.157]. Catalysed by sarcosine/dimethylglycine N-methyltransferase (sdmt, K18897); glycine/sarcosine/dimethylglycine N-methyltransferase (gsmt-sdmt, K24071).
  Betaine => N,N-Dimethylglycine. Reaction R12787: Betaine + Co(I) corrinoid protein <=> N,N-Dimethylglycine + Methyl-Co(III) corrinoid protein [EC 2.1.1.376]. Catalysed by glycine betaine---corrinoid protein Co-methyltransferase (mtgB, K25220).
  N,N-Dimethylglycine => Betaine. Reaction R07244: S-Adenosyl-L-methionine + N,N-Dimethylglycine <=> S-Adenosyl-L-homocysteine + Betaine [EC 2.1.1.157, 2.1.1.161, 2.1.1.162]. Catalysed by dimethylglycine N-methyltransferase (bsmB, K13042).
  Glycine <=> L-2-Amino-3-oxobutanoic acid. Reaction R00371: Acetyl-CoA + Glycine <=> CoA + L-2-Amino-3-oxobutanoic acid [EC 2.3.1.29]. Catalysed by glycine C-acetyltransferase (kbl, GCAT, K00639). Genes: human GCAT; E. coli kbl.
  L-2-Amino-3-oxobutanoic acid => Aminoacetone. Reaction R03758: Aminoacetone + CO2 <=> L-2-Amino-3-oxobutanoic acid [EC 1.1.1.381]. Enzyme: 3-hydroxy acid dehydrogenase.
  Aminoacetone => Methylglyoxal. Reaction R02529: Aminoacetone + H2O + Oxygen <=> Methylglyoxal + Ammonia + Hydrogen peroxide [EC 1.4.3.21, 1.4.3.4]. Catalysed by monoamine oxidase (MAO, aofH, K00274); primary-amine oxidase (AOC3, AOC2, K00276). Genes: human MAOA, MAOB, AOC2, AOC3; Arabidopsis AT1G31670, AT1G31690, AT1G31710, CuAO1, AT2G42490, AT3G43670, AT4G12290, AO1; E. coli tynA.
  Aminoacetone => (R)-1-Aminopropan-2-ol. Reaction R03759: (R)-1-Aminopropan-2-ol + NAD+ <=> Aminoacetone + NADH + H+ [EC 1.1.1.75]. Enzyme: (R)-aminopropanol dehydrogenase.
  Glycine <=> Glyoxylate. Reaction R00372: Glycine + 2-Oxoglutarate <=> Glyoxylate + L-Glutamate [EC 2.6.1.4, 2.6.1.44, 2.6.1.-]. Catalysed by alanine-glyoxylate transaminase / (R)-3-amino-2-methylpropionate-pyruvate transaminase (AGXT2, K00827); alanine-glyoxylate transaminase / serine-glyoxylate transaminase / serine-pyruvate transaminase (AGXT, K00830); glutamate--glyoxylate aminotransferase (GGAT, K14272). Genes: human AGXT2, AGXT; budding yeast AGX1; Arabidopsis AGT3, PYD4, AGT2, AGT, GGT1, AOAT2.
  Glycine => Guanidinoacetate. Reaction R00565: L-Arginine + Glycine <=> L-Ornithine + Guanidinoacetate [EC 2.1.4.1]. Catalysed by glycine amidinotransferase (GATM, K00613). Genes: human GATM.
  Guanidinoacetate => Creatine. Reaction R01883: S-Adenosyl-L-methionine + Guanidinoacetate <=> S-Adenosyl-L-homocysteine + Creatine [EC 2.1.1.2]. Catalysed by guanidinoacetate N-methyltransferase (GAMT, K00542). Genes: human GAMT.
  Creatine => Sarcosine. Reaction R01566: Creatine + H2O <=> Sarcosine + Urea [EC 3.5.3.3]. Catalysed by creatinase (K08688).
  Glycine => 5-Aminolevulinate. Reaction R00830: Succinyl-CoA + Glycine <=> 5-Aminolevulinate + CoA + CO2 [EC 2.3.1.37]. Catalysed by 5-aminolevulinate synthase (ALAS, K00643). Genes: human ALAS1, ALAS2; budding yeast HEM1.
  Glycine <=> L-Allothreonine. Reaction R06171: L-Allothreonine <=> Glycine + Acetaldehyde [EC 4.1.2.48, 4.1.2.49]. Catalysed by threonine aldolase (ltaE, THA, K01620); L-allo-threonine aldolase (ltaA, K20801). Genes: budding yeast GLY1; Arabidopsis THA1, THA2; E. coli ltaE.
  L-Allothreonine => L-2-Amino-3-oxobutanoic acid. Reaction R10851: L-Allothreonine + NADP+ <=> L-2-Amino-3-oxobutanoic acid + NADPH + H+ [EC 1.1.1.381]. Catalysed by 3-hydroxy acid dehydrogenase / malonic semialdehyde reductase (ydfG, K16066). Genes: budding yeast ORA1; E. coli ydfG.
  Glycine => N,N-Dimethylglycine. Reaction R10060: 2 S-Adenosyl-L-methionine + Glycine <=> 2 S-Adenosyl-L-homocysteine + N,N-Dimethylglycine [EC 2.1.1.156]. Catalysed by glycine/sarcosine N-methyltransferase (gsmt, K18896); glycine/sarcosine/dimethylglycine N-methyltransferase (gsmt-sdmt, K24071).
  L-Threonine => 2-Oxobutanoate. Reaction R00996: L-Threonine <=> 2-Oxobutanoate + Ammonia [EC 4.3.1.19]. Catalysed by threonine dehydratase (ilvA, tdcB, K01754); L-serine/L-threonine ammonia-lyase (SDS, SDH, K17989). Genes: human SDS, SDSL; budding yeast ILV1, CHA1; Arabidopsis OMR1; E. coli tdcB, ilvA.
  L-Threonine => L-2-Amino-3-oxobutanoic acid. Reaction R01465: L-Threonine + NAD+ <=> L-2-Amino-3-oxobutanoic acid + NADH + H+ [EC 1.1.1.103]. Catalysed by threonine 3-dehydrogenase (tdh, K00060); threonine 3-dehydrogenase (TDH, K15789). Genes: E. coli tdh.
  L-Serine <=> Hydroxypyruvate. Reaction R00585: L-Serine + Pyruvate <=> Hydroxypyruvate + L-Alanine [EC 2.6.1.51]. Catalysed by alanine-glyoxylate transaminase / serine-glyoxylate transaminase / serine-pyruvate transaminase (AGXT, K00830); serine---pyruvate transaminase (K13290). Genes: human AGXT; budding yeast AGX1; Arabidopsis AGT.
  L-Serine <=> Glycine. Reaction R00588: L-Serine + Glyoxylate <=> Hydroxypyruvate + Glycine [EC 2.6.1.45]. Catalysed by alanine-glyoxylate transaminase / serine-glyoxylate transaminase / serine-pyruvate transaminase (AGXT, K00830). Genes: human AGXT; budding yeast AGX1; Arabidopsis AGT.
  Reaction R00589: L-Serine <=> D-Serine [EC 5.1.1.10, 5.1.1.18]. Catalysed by serine racemase (SRR, K12235); amino-acid racemase (racX, ygeA, K25316); amino-acid racemase (alr, bsrV, K25317). Genes: human SRR; Arabidopsis SR; E. coli ygeA.
  D-Serine <=> Pyruvate. Reaction R00221: D-Serine <=> Pyruvate + Ammonia [EC 4.3.1.18]. Catalysed by D-serine dehydratase (dsdA, K01753); D-serine ammonia-lyase (DSD1, K20498). Genes: budding yeast DSD1; E. coli dsdA.
  L-Serine => L-Cysteine. Reaction R00891: L-Serine + Hydrogen sulfide <=> L-Cysteine + H2O [EC 4.2.1.22]. Catalysed by cystathionine beta-synthase (CBS, K01697); cysteine synthase / O-phosphoserine sulfhydrylase / cystathionine beta-synthase (cysO, K10150). Genes: human CBS; budding yeast CYS4.
  L-Serine => Phosphatidylserine. Reaction R01800: CDP-diacylglycerol + L-Serine <=> CMP + Phosphatidylserine [EC 2.7.8.8]. Catalysed by CDP-diacylglycerol---serine O-phosphatidyltransferase (pssA, K00998); CDP-diacylglycerol---serine O-phosphatidyltransferase (CHO1, pssA, K17103). Genes: budding yeast CHO1; E. coli pssA.
  L-Serine => L-Tryptophan. Reaction R02722: L-Serine + Indoleglycerol phosphate <=> L-Tryptophan + D-Glyceraldehyde 3-phosphate + H2O [EC 4.2.1.20]. Catalysed by tryptophan synthase (TRP, K01694); tryptophan synthase alpha chain (trpA, K01695); tryptophan synthase beta chain (trpB, K01696); tryptophan synthase beta chain (trpB, K06001). Genes: budding yeast TRP5; Arabidopsis TSA1, AT4G02610, TSB2, AT5G28237, TSB1, TSBtype2; E. coli trpA, trpB.
  3-Phospho-D-glycerate => D-Glycerate. Reaction R01511: 3-Phospho-D-glycerate + H2O <=> D-Glycerate + Orthophosphate [EC 3.1.3.38]. Enzyme: 3-phosphoglycerate phosphatase.
  D-Glycerate <=> Hydroxypyruvate. Reaction R01388: D-Glycerate + NAD+ <=> Hydroxypyruvate + NADH + H+ [EC 1.1.1.26, 1.1.1.29, 1.1.1.81]. Catalysed by glycerate dehydrogenase (hprA, K00018); glyoxylate/hydroxypyruvate reductase (GRHPR, K00049); glyoxylate/hydroxypyruvate/2-ketogluconate reductase (ghrB, K00090); glyoxylate/hydroxypyruvate reductase (ghrA, K12972); glycerate dehydrogenase (HPR1, K15893); glyoxylate/hydroxypyruvate reductase (HPR2_3, K15919); hydroxypyruvate reductase (K22982). Genes: human GRHPR; Arabidopsis HPR, HPR3, AT1G79870; E. coli ghrB, ghrA.
  D-Glycerate <=> Hydroxypyruvate. Reaction R01392: D-Glycerate + NADP+ <=> Hydroxypyruvate + NADPH + H+ [EC 1.1.1.79, 1.1.1.81]. Catalysed by glyoxylate/hydroxypyruvate reductase (GRHPR, K00049); glyoxylate/hydroxypyruvate/2-ketogluconate reductase (ghrB, K00090); glyoxylate/hydroxypyruvate reductase (ghrA, K12972); glyoxylate/hydroxypyruvate reductase (HPR2_3, K15919); hydroxypyruvate reductase (K22982). Genes: human GRHPR; Arabidopsis HPR3, AT1G79870; E. coli ghrB, ghrA.
  D-Glycerate => 3-Phospho-D-glycerate. Reaction R01514: ATP + D-Glycerate <=> ADP + 3-Phospho-D-glycerate [EC 2.7.1.31]. Catalysed by D-glycerate 3-kinase (GLYK, K15918). Genes: budding yeast TDA10; Arabidopsis AT1G80380.
  D-Glycerate => 2-Phospho-D-glycerate. Reaction R08572: D-Glycerate + ATP <=> 2-Phospho-D-glycerate + ADP [EC 2.7.1.165]. Catalysed by glycerate 2-kinase (glxK, garK, K00865); glycerate 2-kinase (gck, gckA, K11529). Genes: human GLYCTK; E. coli glxK, garK.
  Reaction R01518: 2-Phospho-D-glycerate <=> 3-Phospho-D-glycerate [EC 5.4.2.11, 5.4.2.12]. Catalysed by 2,3-bisphosphoglycerate-dependent phosphoglycerate mutase (PGAM, gpmA, K01834); bisphosphoglycerate/phosphoglycerate mutase (BPGM, K01837); 2,3-bisphosphoglycerate-independent phosphoglycerate mutase (gpmI, K15633); 2,3-bisphosphoglycerate-dependent phosphoglycerate mutase (gpmB, K15634); 2,3-bisphosphoglycerate-independent phosphoglycerate mutase (apgM, K15635). Genes: human PGAM4, PGAM1, PGAM2, BPGM; budding yeast GPM2, GPM1, GPM3; Arabidopsis AT1G22170, PGM, iPGAM1, iPGAM2, AT3G50520; E. coli gpmA, gpmM, ytjC.
  Links Trimethylamine and Betaine. Reaction R07228: Acetyl phosphate + Trimethylamine + Thioredoxin disulfide + H2O <=> Betaine + Orthophosphate + Thioredoxin [EC 1.21.4.4]. Catalysed by glycine/sarcosine/betaine reductase complex component A (grdA, K10670); glycine/sarcosine/betaine reductase complex component C subunit alpha (grdD, K21576); glycine/sarcosine/betaine reductase complex component C subunit beta (grdC, K21577); betaine reductase complex component B subunit alpha (grdI, K21578); betaine reductase complex component B subunit beta (grdH, K21579).

Modules
  Serine biosynthesis, glycerate-3P => serine (M00020)
  Ectoine biosynthesis, aspartate => ectoine (M00033)
  Cysteine biosynthesis, homocysteine + serine => cysteine (M00338)
  Creatine pathway (M00047)
  Threonine biosynthesis, aspartate => homoserine => threonine (M00018)
  Betaine biosynthesis, choline => betaine (M00555)
  Glycine cleavage system (M00621)
  Betaine degradation, bacteria, betaine => pyruvate (M00975)
  Betaine metabolism, animals, betaine => glycine (M00974)
  Ectoine degradation, ectoine => aspartate (M00919)

Network elements (human)
  Serine biosynthesis (N01608)
  Dihydrolipoamide dehydrogenase (N01610)
  Glycine cleavage system (N01611)
  Creatine pathway (N01612)
  Glycine cleavage system, Gly to MTHF (N01613)
  Betaine metabolism (N01789)
  Glycine metabolism, Ser to Gly (N01791)
  Demethylation of dimethylglycine (N01867)
  Demethylation of sarcosine (N01868)

Related pathways
  Glycolysis / Gluconeogenesis (map00010)
  Citrate cycle (TCA cycle) (map00020)
  Purine metabolism (map00230)
  Alanine, aspartate and glutamate metabolism (map00250)
  Cysteine and methionine metabolism (map00270)
  Valine, leucine and isoleucine biosynthesis (map00290)
  Lysine biosynthesis (map00300)
  Arginine and proline metabolism (map00330)
  Cyanoamino acid metabolism (map00460)
  D-Amino acid metabolism (map00470)
  Glycerophospholipid metabolism (map00564)
  Sphingolipid metabolism (map00600)
  Pyruvate metabolism (map00620)
  Glyoxylate and dicarboxylate metabolism (map00630)
  Propanoate metabolism (map00640)
  Methane metabolism (map00680)
  Porphyrin metabolism (map00860)
  Sulfur metabolism (map00920)

Cross-references
  GO: 0006544 0006563 0070178 0006566

References
  Nishizuka Y et al. [Cellular Functions and Metabolic Maps] (In Japanese) Tokyo Kagaku Dojin (1997)
  Kuhlmann AU and Bremer E. Osmotically regulated synthesis of the compatible solute ectoine in Bacillus pasteurii and related Bacillus spp. Appl Environ Microbiol 68:772-83 (2002) doi:10.1128/AEM.68.2.772-783.2002
  Canovas D et al. Role of Ngamma-acetyldiaminobutyrate as an enzyme stabilizer and an intermediate in the biosynthesis of hydroxyectoine. Appl Environ Microbiol 65:3774-9 (1999) doi:10.1128/AEM.65.9.3774-3779.1999
  Bursy J et al. Osmotically induced synthesis of the compatible solute hydroxyectoine is mediated by an evolutionarily conserved ectoine hydroxylase. J Biol Chem 282:31147-55 (2007) doi:10.1074/jbc.M704023200
  Garcia-Estepa R et al. The ectD gene, which is involved in the synthesis of the compatible solute hydroxyectoine, is essential for thermoprotection of the halophilic bacterium Chromohalobacter salexigens. J Bacteriol 188:3774-84 (2006) doi:10.1128/JB.00136-06
  Arevalo-Rodriguez M et al. FKBP12 controls aspartate pathway flux in Saccharomyces cerevisiae to prevent toxic intermediate accumulation. Eukaryot Cell 3:1287-96 (2004) doi:10.1128/EC.3.5.1287-1296.2004
  Rees WD and Hay SM. The biosynthesis of threonine by mammalian cells: expression of a complete bacterial biosynthetic pathway in an animal cell. Biochem J 309 ( Pt 3):999-1007 (1995) PMID:7639721
  Jacques SL et al. Characterization of yeast homoserine dehydrogenase, an antifungal target: the invariant histidine 309 is important for enzyme integrity. Biochim Biophys Acta 1544:28-41 (2001) doi:10.1016/S0167-4838(00)00203-X
  Chen X et al. Production of the neuromodulator H2S by cystathionine beta-synthase via the condensation of cysteine and homocysteine. J Biol Chem 279:52082-6 (2004) doi:10.1074/jbc.C400481200
  PubMed ids linked to this entry: 10473374, 11341914, 11823218, 15470257, 15520012, 16707670, 17636255, 7639721
